Organism: Phenylobacterium zucineum (strain HLK1)

Sub-pathway: (R)-pantoate from 3-methyl-2-oxobutanoate
Step 1 of 2: 3-methyl-2-oxobutanoate hydroxymethyltransferase, gene panB (PHZ_c1533), UniProt B4RAD7, EC 2.1.2.11
  (6R)-5,10-methylene-5,6,7,8-tetrahydrofolate + 3-methyl-2-oxobutanoate + H2O = 2-dehydropantoate + (6S)-5,6,7,8-tetrahydrofolate [RHEA:11824]
  Cofactors: Mg(2+)
  Location: Cytoplasm
  Function: Catalyzes the reversible reaction in which hydroxymethyl group from 5,10-methylenetetrahydrofolate is transferred onto alpha-ketoisovalerate to form ketopantoate.
  Evidence for the pathway: by sequence model

Sub-pathway: beta-alanine from L-aspartate
Step 1 of 1: Aspartate 1-decarboxylase, gene panD (PHZ_c2569), UniProt B4RH30, EC 4.1.1.11
  L-aspartate + H(+) = beta-alanine + CO2 [RHEA:19497]
  Cofactors: pyruvate
  Location: Cytoplasm
  Evidence for the pathway: by sequence model

Pathway: (R)-pantothenate biosynthesis (cofactor biosynthesis) in Phenylobacterium zucineum (strain HLK1).
